Organism: Mus musculus

Receptors in cell-cell communication lists:
Rara+Crabp2: listed by CellChatDB v2; RA signalling; non-protein signaling
Rara+Rxra+Crabp2: listed by CellChatDB v2; RA signalling; non-protein signaling
Rarb+Crabp2: listed by CellChatDB v2; RA signalling; non-protein signaling
Rarb+Rxrb+Crabp2: listed by CellChatDB v2; RA signalling; non-protein signaling
Rarg+Crabp2: listed by CellChatDB v2; RA signalling; non-protein signaling
Rarg+Rxrg+Crabp2: listed by CellChatDB v2; RA signalling; non-protein signaling
Rorb (Nuclear receptor ROR-beta): listed by CellChatDB v2; RA signalling; non-protein signaling
Rxra+Crabp2: listed by CellChatDB v2; RA signalling; non-protein signaling
Rxrb+Crabp2: listed by CellChatDB v2; RA signalling; non-protein signaling
Rxrg+Crabp2: listed by CellChatDB v2; RA signalling; non-protein signaling

Ligand: RA (made or released through Aldh1a3)